Type: chemical
Organism: Homo sapiens

Targets:
[this chemical] down-regulates the activity of ADRA1A by chemical inhibition. PMID 7651358
[this chemical] down-regulates the activity of ADRA1B by chemical inhibition. PMID 7651358
[this chemical] down-regulates the activity of ADRA1D by chemical inhibition. PMID 7651358

Regulator: (4S)-2,6-dimethyl-4-(3-nitrophenyl)-1,4-dihydropyridine-3,5-dicarboxylic acid O5-[3-(4,4-diphenyl-1-piperidinyl)propyl] ester O3-methyl ester
Identifier: CHEBI:103931